Succinyl-CoA
KEGG compound C00091
Also called: Succinyl coenzyme A

Properties
Formula: C25H40N7O19P3S
Exact mass: 867.1313
Mol weight: 867.61

Reactions
2-Oxoglutarate + CoA + NADP+ <=> Succinyl-CoA + CO2 + NADPH + H+ (R00265)
ATP + Succinate + CoA <=> ADP + Orthophosphate + Succinyl-CoA (R00405, EC 6.2.1.5)
Succinyl-CoA + (S)-Malate <=> Succinate + L-Malyl-CoA (R00406, EC 2.8.3.22)
Succinyl-CoA + H2O <=> CoA + Succinate (R00407, EC 3.1.2.3)
Succinyl-CoA + Acetoacetate <=> Succinate + Acetoacetyl-CoA (R00410, EC 2.8.3.5)
GTP + Succinate + CoA <=> GDP + Orthophosphate + Succinyl-CoA (R00432, EC 6.2.1.4)
ITP + Succinate + CoA <=> IDP + Orthophosphate + Succinyl-CoA (R00727, EC 6.2.1.4)
Succinyl-CoA + Acetyl-CoA <=> CoA + 3-Oxoadipyl-CoA (R00829, EC 2.3.1.16, 2.3.1.174)
Succinyl-CoA + Glycine <=> 5-Aminolevulinate + CoA + CO2 (R00830, EC 2.3.1.37)
Succinyl-CoA + L-Arginine <=> CoA + N2-Succinyl-L-arginine (R00832, EC 2.3.1.109)
(R)-Methylmalonyl-CoA <=> Succinyl-CoA (R00833, EC 5.4.99.2)
2 Reduced ferredoxin + Succinyl-CoA + CO2 + 2 H+ <=> 2 Oxidized ferredoxin + 2-Oxoglutarate + CoA (R01197, EC 1.2.7.11, 1.2.7.3)
Succinyl-CoA + Oxalate <=> Succinate + Oxalyl-CoA (R01559, EC 2.8.3.2)
Succinyl-CoA + L-Homoserine <=> CoA + O-Succinyl-L-homoserine (R01777, EC 2.3.1.46)
Succinyl-CoA + 3-Oxo acid <=> Succinate + 3-Oxoacyl-CoA (R01780, EC 2.8.3.5)
Succinyl-CoA + 3-Hydroxy-3-methylglutarate <=> Succinate + (S)-3-Hydroxy-3-methylglutaryl-CoA (R02084, EC 2.8.3.13)
Succinyl-CoA + Itaconate <=> Succinate + Itaconyl-CoA (R02407, EC 2.8.3.-)
Succinyl-CoA + Enzyme N6-(dihydrolipoyl)lysine <=> CoA + [Dihydrolipoyllysine-residue succinyltransferase] S-succinyldihydrolipoyllysine (R02570, EC 2.3.1.61)
Succinyl-CoA + 3-Oxoadipate <=> Succinate + 3-Oxoadipyl-CoA (R02990, EC 2.8.3.6)
Succinyl-CoA + (S)-2-Methylmalate <=> Succinate + (3S)-Citramalyl-CoA (R03154, EC 2.8.3.22)
Succinyl-CoA + 2,3,4,5-Tetrahydrodipicolinate + H2O <=> CoA + N-Succinyl-2-L-amino-6-oxoheptanedioate (R04365, EC 2.3.1.117)
(S)-2-Benzoylsuccinyl-CoA + CoA <=> Benzoyl-CoA + Succinyl-CoA (R05587, EC 2.3.1.310, 2.3.1.-)
Benzylsuccinate + Succinyl-CoA <=> Benzylsuccinyl-CoA + Succinate (R05588, EC 2.8.3.15)
2-Naphtylmethylsuccinic acid + Succinyl-CoA <=> Naphthyl-2-methyl-succinyl-CoA + Succinate (R06904, EC 2.8.3.-)
Naphthyl-2-oxomethyl-succinyl-CoA + CoA <=> 2-Naphthoyl-CoA + Succinyl-CoA (R06908, EC 2.3.1.-)
2-Oxoglutarate + CoA + NAD+ <=> Succinyl-CoA + CO2 + NADH + H+ (R08549, EC 1.2.1.105)
Succinyl-CoA + NADPH + H+ <=> Succinate semialdehyde + NADP+ + CoA (R09280, EC 1.2.1.76)
Succinyl-CoA + Acetate <=> Acetyl-CoA + Succinate (R10343, EC 2.8.3.18)
Succinyl-CoA + (R)-2-Methylmalate <=> Succinate + (3R)-Citramalyl-CoA (R10640, EC 2.8.3.20)
Succinyl-CoA + (R)-Malate <=> Succinate + (R)-Malyl-CoA (R10641, EC 2.8.3.20)
Succinyl-CoA + Mesaconate <=> Succinate + 2-Methylfumaryl-CoA (R10904, EC 2.8.3.26)
Propanoyl-CoA + Succinate <=> Succinyl-CoA + Propanoate (R11773, EC 2.8.3.27, 2.8.3.-)
Phenylsuccinate + Succinyl-CoA <=> 2-Phenylsuccinyl-CoA + Succinate (R12981, EC 2.8.3.28)
Phenylsuccinate + Succinyl-CoA <=> 3-Phenylsuccinyl-CoA + Succinate (R12982, EC 2.8.3.28)
Glutarate + Succinyl-CoA <=> Glutaryl-CoA + Succinate (R13035, EC 2.8.3.-)
Succinyl-CoA + Cyclohexane-1-carboxylate <=> Succinate + Cyclohexane-1-carbonyl-CoA (R13299, EC 2.3.1.315)
3-Oxoadipate + Acetyl-CoA <=> Acetoacetate + Succinyl-CoA (R13360, EC 2.3.1.318)
5-Carboxy-2-methyl-3-oxopentanoyl-CoA <=> Propanoyl-CoA + Succinyl-CoA (R13488)

Pathways
Citrate cycle (TCA cycle) (map00020)
Valine, leucine and isoleucine degradation (map00280)
Phenylalanine metabolism (map00360)
Benzoate degradation (map00362)
Toluene degradation (map00623)
Naphthalene degradation (map00626)
Glyoxylate and dicarboxylate metabolism (map00630)
Propanoate metabolism (map00640)
Butanoate metabolism (map00650)
Carbon fixation pathways in prokaryotes (map00720)
Lipoic acid metabolism (map00785)
Steroid degradation (map00984)
Biosynthesis of plant secondary metabolites (map01060)
Biosynthesis of phenylpropanoids (map01061)
Biosynthesis of alkaloids derived from shikimate pathway (map01063)
Biosynthesis of alkaloids derived from ornithine, lysine and nicotinic acid (map01064)
Biosynthesis of alkaloids derived from histidine and purine (map01065)
Biosynthesis of alkaloids derived from terpenoid and polyketide (map01066)
Biosynthesis of plant hormones (map01070)
Metabolic pathways (map01100)
Biosynthesis of secondary metabolites (map01110)
Microbial metabolism in diverse environments (map01120)
Carbon metabolism (map01200)
2-Oxocarboxylic acid metabolism (map01210)
Degradation of aromatic compounds (map01220)
Cobalamin transport and metabolism (map04980)

Modules
Citrate cycle (TCA cycle, Krebs cycle) (M00009)
Citrate cycle, second carbon oxidation, 2-oxoglutarate => oxaloacetate (M00011)
Reductive citrate cycle (Arnon-Buchanan cycle) (M00173)
Ethylmalonyl pathway (M00373)
Dicarboxylate-hydroxybutyrate cycle (M00374)
Hydroxypropionate-hydroxybutylate cycle (M00375)
3-Hydroxypropionate bi-cycle (M00376)
Incomplete reductive citrate cycle, acetyl-CoA => oxoglutarate (M00620)
Propanoyl-CoA metabolism, propanoyl-CoA => succinyl-CoA (M00741)
Phenylacetate degradation, phenylaxetate => acetyl-CoA/succinyl-CoA (M00878)

Networks
Valine, leucine and isoleucine degradation (nt06024)
Citrate cycle and pyruvate metabolism (nt06031)
Lipoic acid metabolism (nt06032)

Classification
Lipids > FA  Fatty acyls > FA07 Fatty esters > FA0705 Fatty acyl CoAs

Cross-references
CAS: 604-98-8
PubChem: 3391
ChEBI: 15380
LIPIDMAPS: LMFA07050370
KNApSAcK: C00019546
PDB-CCD: SCA[PDBj]
J-GLOBAL: J252.493G
